7,8-dihydroneopterin triphosphate biosynthesis in Bifidobacterium longum (strain DJO10A)

Class: Cofactor biosynthesis

Sub-pathway: 7,8-dihydroneopterin triphosphate from GTP
Step 1 of 1: GTP cyclohydrolase 1, gene folE (BLD_1850), UniProt B3DR12, EC 3.5.4.16
  GTP + H2O = 7,8-dihydroneopterin 3'-triphosphate + formate + H(+) [RHEA:17473]
  Evidence for the pathway: by sequence model
